Pathway: glutathione metabolism
Organism: Homo sapiens (Human)

Class: Sulfur metabolism

Member: Glutathione hydrolase 1 proenzyme, gene GGT1, UniProt P19440, EC 3.4.19.13, 2.3.2.2, 3.4.19.14
  an N-terminal (5-L-glutamyl)-[peptide] + an alpha-amino acid <=> 5-L-glutamyl amino acid + an N-terminal L-alpha-aminoacyl-[peptide] [RHEA:23904] PMID:17924658, PMID:21447318, PMID:23682772, PMID:7673200, PMID:7759490, PMID:8095045, PMID:8827453
  glutathione + H2O => L-cysteinylglycine + L-glutamate [RHEA:28807] PMID:17924658, PMID:21447318
  an S-substituted glutathione + H2O => an S-substituted L-cysteinylglycine + L-glutamate [RHEA:59468] PMID:17924658, PMID:21447318, PMID:27791009
  leukotriene C4 + H2O => leukotriene D4 + L-glutamate [RHEA:31563] PMID:21447318
  (13R)-S-glutathionyl-(14S)-hydroxy-(4Z,7Z,9E,11E,16Z,19Z)-docosahexaenoate + H2O => (13R)-S-cysteinylglycyl-(14S)-hydroxy-(4Z,7Z,9E,11E,16Z,19Z)-docosahexaenoate + L-glutamate [RHEA:53512] PMID:27791009
  Regulation: Activated by autocatalytic cleavage (PubMed:23682772). Inhibited by serine-borate (PubMed:21447318).
  Location: Cell membrane; Single-pass type II membrane protein
  Evidence for the pathway: experimental (PMID:21447318)
Member: Putative glutathione hydrolase 3 proenzyme, gene GGT3P, UniProt A6NGU5, EC 3.4.19.13, 2.3.2.2
  an N-terminal (5-L-glutamyl)-[peptide] + an alpha-amino acid = 5-L-glutamyl amino acid + an N-terminal L-alpha-aminoacyl-[peptide] [RHEA:23904]
  glutathione + H2O = L-cysteinylglycine + L-glutamate [RHEA:28807]
  an S-substituted glutathione + H2O = an S-substituted L-cysteinylglycine + L-glutamate [RHEA:59468]
  Location: Membrane; Single-pass type II membrane protein
  Evidence for the pathway: by similarity
Member: Glutathione hydrolase 5 proenzyme, gene GGT5, UniProt P36269, EC 3.4.19.13, 2.3.2.2, 3.4.19.14
  glutathione + H2O => L-cysteinylglycine + L-glutamate [RHEA:28807] PMID:1676842, PMID:21447318
  an S-substituted glutathione + H2O => an S-substituted L-cysteinylglycine + L-glutamate [RHEA:59468] PMID:21447318, PMID:30842656
  leukotriene C4 + H2O => leukotriene D4 + L-glutamate [RHEA:31563] PMID:21447318
  S-[(2E,6E,10E)-geranylgeranyl]-L-glutathione + H2O => S-[(2E,6E,10E)-geranylgeranyl]-L-cysteinylglycine + L-glutamate [RHEA:65120]
  an N-terminal (5-L-glutamyl)-[peptide] + an alpha-amino acid => 5-L-glutamyl amino acid + an N-terminal L-alpha-aminoacyl-[peptide] [RHEA:23904] PMID:21447318
  Regulation: Inhibited by serine-borate.
  Location: Membrane; Single-pass type II membrane protein
  Function: Cleaves the gamma-glutamyl bond of extracellular glutathione tripeptide (gamma-Glu-Cys-Gly) and certain glutathione conjugates (PubMed:1676842, PubMed:21447318). Hydrolyzes glutathione releasing L-Glu and Cys-Gly dipeptide which is further metabolized to maintain extracellular cysteine levels but also to provide cysteine necessary for intracellular glutathione synthesis (PubMed:1676842, PubMed:21447318). Among glutathione-S-conjugates metabolizes leukotriene C4 (LTC4) and S-geranylgeranyl-glutathione (GGG), but is inactive toward gamma-glutamyl leucine. Converts extracellular LTC4 to LTD4 during acute inflammatory response. Acts as a negative regulator of GGG bioactivity. GGT5 (via GGG catabolism) and ABCC1 (via extracellular transport) establish GGG gradients within lymphoid tissues to position P2RY8-positive lymphocytes at germinal centers in lymphoid follicles and restrict their chemotactic transmigration from blood vessels to bone marrow parenchyma (By similarity). The transpeptidation reaction, i.e. the transfer of gamma-glutamyl moiety to an acceptor molecule to yield a new gamma-glutamyl compound requires high concentration of dipeptide acceptor and is considered nonphysiological (PubMed:21447318, PubMed:29667297).
  Evidence for the pathway: experimental (PMID:21447318)
Member: Glutathione hydrolase 6, gene GGT6, UniProt Q6P531, EC 3.4.19.13, 2.3.2.2
  an N-terminal (5-L-glutamyl)-[peptide] + an alpha-amino acid => 5-L-glutamyl amino acid + an N-terminal L-alpha-aminoacyl-[peptide] [RHEA:23904]
  glutathione + H2O => L-cysteinylglycine + L-glutamate [RHEA:28807]
  an S-substituted glutathione + H2O => an S-substituted L-cysteinylglycine + L-glutamate [RHEA:59468]
  Location: Membrane; Single-pass type II membrane protein
  Function: Hydrolyzes and transfers gamma-glutamyl moieties from glutathione and other gamma-glutamyl compounds to acceptors.
  Evidence for the pathway: by similarity
Member: Glutathione hydrolase 7, gene GGT7, UniProt Q9UJ14, EC 3.4.19.13, 2.3.2.2
  an N-terminal (5-L-glutamyl)-[peptide] + an alpha-amino acid => 5-L-glutamyl amino acid + an N-terminal L-alpha-aminoacyl-[peptide] [RHEA:23904]
  glutathione + H2O => L-cysteinylglycine + L-glutamate [RHEA:28807]
  an S-substituted glutathione + H2O => an S-substituted L-cysteinylglycine + L-glutamate [RHEA:59468]
  Location: Membrane; Single-pass type II membrane protein
  Function: Hydrolyzes and transfers gamma-glutamyl moieties from glutathione and other gamma-glutamyl compounds to acceptors.
  Evidence for the pathway: by similarity
Member: N-acetyltransferase 8, gene NAT8, UniProt Q9UHE5, EC 2.3.1.-, 2.3.1.80
  L-lysyl-[protein] + acetyl-CoA => N(6)-acetyl-L-lysyl-[protein] + CoA + H(+) [RHEA:45948] PMID:19011241, PMID:22267734, PMID:24556617, PMID:31945187
  an S-substituted L-cysteine + acetyl-CoA => an N-acetyl-L-cysteine-S-conjugate + CoA + H(+) [RHEA:19213] PMID:20392701
  Location: Endoplasmic reticulum-Golgi intermediate compartment membrane; Single-pass type II membrane protein. Endoplasmic reticulum membrane; Single-pass type II membrane protein
  Function: Endoplasmic reticulum (ER)-membrane-bound lysine N-acetyltransferase catalyzing the N6-acetylation of lysine residues in the lumen of the ER in various proteins, including PROM1 and BACE1, using acetyl-CoA as acetyl donor (PubMed:19011241, PubMed:22267734, PubMed:24556617, PubMed:31945187). Thereby, may regulate apoptosis through the acetylation and the regulation of the expression of PROM1 (PubMed:24556617). May also regulate amyloid beta-peptide secretion through acetylation of BACE1 and the regulation of its expression in neurons (PubMed:19011241). N(6)-lysine acetylation in the ER maintains protein homeostasis and regulates reticulophagy (By similarity). Alternatively, acetylates the free alpha-amino group of cysteine S-conjugates to form mercapturic acids (PubMed:20392701). This is the final step in a major route for detoxification of a wide variety of reactive electrophiles which starts with their incorporation into glutathione S-conjugates. The glutathione S-conjugates are then further processed into cysteine S-conjugates and finally mercapturic acids which are water soluble and can be readily excreted in urine or bile.
  Evidence for the pathway: experimental (PMID:20392701)
